Relations of Homo sapiens GM2A in Comparative Toxicogenomics Database, through Pathway Commons
This database curates links between chemicals and genes. Its gene-to-gene pairs are inferred by rule, often only because both genes are linked to the same chemical, so the cited papers may not show a direct effect.

GM2A has its expression controlled by NOG [PMID 27188386].
GM2A has its state changed by CYP2A6 [PMID 23825647].
GM2A is affected by Arsenic [PMID 32525701]; N(alpha)-methyl-L-tryptophan [PMID 31054353]; N-methyl-4-phenylpyridinium [PMID 24810058]; Nicotine [PMID 23825647]; Yessotoxin [PMID 30679557]; Zinc deficiency [PMID 18356318]; aflatoxin B1 [PMID 21641981]; all-trans-retinoic acid [PMID 15894607]; benzo[a]pyrene [PMID 26238291, 32717239]; biochanin A [PMID 12111696]; bisphenol A [PMID 25181051, 29275510, 30903817, 37664457]; butanal [PMID 26079696]; cadmium atom [PMID 24376830]; cadmium sulfate [PMID 18654764]; cisplatin [PMID 21858171, 27392435]; cobalt dichloride [PMID 18654764]; copper(II) sulfate [PMID 19549813]; cyclosporin A [PMID 20106945, 25562108]; dicrotophos [PMID 28302478]; diuron [PMID 25152437, 35967413]; dorsomorphin [PMID 27188386]; entinostat [PMID 27188386]; ethyl methanesulfonate [PMID 23649840]; formaldehyde [PMID 23649840]; glycidyl methacrylate [PMID 36641056].
GM2A is affected by lead(0) [PMID 28903495]; lead(II) chloride [PMID 18654764]; methyl methanesulfonate [PMID 23649840]; methylparaben [PMID 31745603]; nickel sulfate [PMID 16780908]; paracetamol [PMID 22230336, 25704631]; piroxicam [PMID 21858171]; prednisolone [PMID 17379860]; propanal [PMID 26079696]; sodium arsenite [PMID 20816728, 28595984, 34032870]; temozolomide [PMID 31758290]; thimerosal [PMID 27188386]; torkinib [PMID 30679557]; trichostatin A [PMID 24935251]; urethane [PMID 28818685]; valproic acid [PMID 19101580, 23179753, 23527032, 24383497, 25979313, 26272509 and 3 more]; vorinostat [PMID 18769122].